RHEA:44172: tetradecanal + NAD(+) + H2O = tetradecanoate + NADH + 2 H(+)

Left side:
- tetradecanal: CHEBI:84067; formula C14H28O, charge 0; SMILES CCCCCCCCCCCCCC=O
- NAD(+) [NAD(1−)]: CHEBI:57540; formula C21H26N7O14P2, charge -1; SMILES NC(=O)c1ccc[n+]([C@@H]2O[C@H](COP(=O)([O-])OP(=O)([O-])OC[C@H]3O[C@@H](n4cnc5c(N)ncnc54)[C@H](O)[C@@H]3O)[C@@H](O)[C@H]2O)c1
- H2O [water]: CHEBI:15377; formula H2O, charge 0; SMILES O
Right side:
- tetradecanoate: CHEBI:30807; formula C14H27O2, charge -1; SMILES CCCCCCCCCCCCCC(=O)[O-]
- NADH [NADH(2−)]: CHEBI:57945; formula C21H27N7O14P2, charge -2; SMILES NC(=O)C1=CN([C@@H]2O[C@H](COP(=O)([O-])OP(=O)([O-])OC[C@H]3O[C@@H](n4cnc5c(N)ncnc54)[C@H](O)[C@@H]3O)[C@@H](O)[C@H]2O)C=CC1
- 2 x H(+) [hydron]: CHEBI:15378; formula H, charge 1; SMILES [H+]
Reaction SMILES (left to right): [H]C(=O)CCCCCCCCCCCCC.NC(=O)C1=CC=C[N+]([C@@H]2O[C@H](COP(=O)([O-])OP(=O)([O-])OC[C@H]3O[C@@H](N4C=NC5=C4N=CN=C5N)[C@H](O)[C@@H]3O)[C@@H](O)[C@H]2O)=C1.[H]O[H]>>CCCCCCCCCCCCCC(=O)[O-].NC(=O)C1=CN([C@@H]2O[C@H](COP(=O)([O-])OP(=O)([O-])OC[C@H]3O[C@@H](N4C=NC5=C4N=CN=C5N)[C@H](O)[C@@H]3O)[C@@H](O)[C@H]2O)C=CC1.[H+].[H+]
Status: approved, chemically balanced.
Gene Ontology function: GO:0050061 long-chain fatty aldehyde dehydrogenase (NAD+) activity
Specific form of: a long-chain fatty aldehyde + NAD(+) + H2O = a long-chain fatty acid + NADH + 2 H(+) (RHEA:10652)

Enzymes curated in Swiss-Prot (5 proteins, 5 organisms):
- Homo sapiens (Human): ALDH3A2, Aldehyde dehydrogenase family 3 member A2 (P51648; experimental; PMID:18035827, PMID:9133646)
- Macaca fascicularis (Crab-eating macaque) (Cynomolgus monkey): ALDH3A2, Aldehyde dehydrogenase family 3 member A2 (Q60HH8; by similarity)
- Mus musculus (Mouse): Aldh3a2, Aldehyde dehydrogenase family 3 member A2 (P47740; by similarity)
- Pongo abelii (Sumatran orangutan) (Pongo pygmaeus abelii): ALDH3A2, Aldehyde dehydrogenase family 3 member A2 (Q5RF60; by similarity)
- Rattus norvegicus (Rat): Aldh3a2, Aldehyde dehydrogenase family 3 member A2 (P30839; by similarity)

Literature: PMID:18035827
